Organism: Salmonella enterica subsp. enterica serovar Typhimurium str. 14028S
Specific function: Component of Salmonella pathogenicity island 2 (SPI-2) type III secretion system, required for secretion of some type III-secreted effectors including the SpvB exotoxin.
Domains: YscJ_FliF (PF01514)

Pathways
Bacterial secretion system (map03070)

Associated metabolites
Exotoxin

Gene Ontology
Biological process: protein secretion
Cellular component: cell outer membrane; integral to membrane

References
PMID 19897643, PMID 12438395

Protein: Secretion system apparatus lipoprotein SsaJ (gene SSAJ, UniProt D0ZWT5, HMDBP13482)